annexin A8
KEGG ortholog K17096
Symbol: ANXA8

Functional classification
KEGG Orthology (KO) > Brite Hierarchies > Protein families: signaling and cellular processes > Exosome
Exosome > Exosomal proteins > Exosomal proteins of bladder cancer cells

Genes in model organisms
Homo sapiens (human): ANXA8, ANXA8L1
Mus musculus (house mouse): Anxa8
Rattus norvegicus (rat): Anxa8

Cross-references
GO: 0005544
TC: 1.A.31

References
Gerke V and Moss SE. Annexins: from structure to function. Physiol Rev 82:331-71 (2002) doi:10.1152/physrev.00030.2001
